A KEGG module

## Reaction steps
(1) GTP => Formamidopyrimidine nucleoside triphosphate. GTP + H2O <=> Formamidopyrimidine nucleoside triphosphate (R00428, EC 3.5.4.16); catalysed by GTP cyclohydrolase IA (GCH1, folE, K01495), GTP cyclohydrolase IB (folE2, K09007), GTP cyclohydrolase I (K22391). Genes: human GCH1; budding yeast FOL2; Arabidopsis AT3G07270; E. coli folE.
(2) Formamidopyrimidine nucleoside triphosphate => 2,5-Diaminopyrimidine nucleoside triphosphate. Formamidopyrimidine nucleoside triphosphate + H2O <=> 2,5-Diaminopyrimidine nucleoside triphosphate + Formate (R05046, EC 3.5.4.16); catalysed by GTP cyclohydrolase IA (GCH1, folE, K01495), GTP cyclohydrolase IB (folE2, K09007), GTP cyclohydrolase I (K22391). Genes: human GCH1; budding yeast FOL2; Arabidopsis AT3G07270; E. coli folE.
(3) 2,5-Diaminopyrimidine nucleoside triphosphate => 2,5-Diamino-6-(5'-triphosphoryl-3',4'-trihydroxy-2'-oxopentyl)-amino-4-oxopyrimidine. 2,5-Diaminopyrimidine nucleoside triphosphate <=> 2,5-Diamino-6-(5'-triphosphoryl-3',4'-trihydroxy-2'-oxopentyl)-amino-4-oxopyrimidine (R05048, EC 3.5.4.16); catalysed by GTP cyclohydrolase IA (GCH1, folE, K01495), GTP cyclohydrolase IB (folE2, K09007), GTP cyclohydrolase I (K22391). Genes: human GCH1; budding yeast FOL2; Arabidopsis AT3G07270; E. coli folE.
(4) 2,5-Diamino-6-(5'-triphosphoryl-3',4'-trihydroxy-2'-oxopentyl)-amino-4-oxopyrimidine => 7,8-Dihydroneopterin 3'-triphosphate. 7,8-Dihydroneopterin 3'-triphosphate + H2O <=> 2,5-Diamino-6-(5'-triphosphoryl-3',4'-trihydroxy-2'-oxopentyl)-amino-4-oxopyrimidine (R04639, EC 3.5.4.16); catalysed by GTP cyclohydrolase IA (GCH1, folE, K01495), GTP cyclohydrolase IB (folE2, K09007), GTP cyclohydrolase I (K22391). Genes: human GCH1; budding yeast FOL2; Arabidopsis AT3G07270; E. coli folE.
(5) 7,8-Dihydroneopterin 3'-triphosphate => 6-Carboxy-5,6,7,8-tetrahydropterin. 7,8-Dihydroneopterin 3'-triphosphate + H2O <=> 6-Carboxy-5,6,7,8-tetrahydropterin + Acetaldehyde + Triphosphate (R09959, EC 4.1.2.50); catalysed by 6-pyruvoyltetrahydropterin/6-carboxytetrahydropterin synthase (queD, ptpS, K01737). Genes: human PTS; E. coli queD.
(6) 6-Carboxy-5,6,7,8-tetrahydropterin => 7-Carboxy-7-carbaguanine. 6-Carboxy-5,6,7,8-tetrahydropterin <=> 7-Carboxy-7-carbaguanine + Ammonia (R10002, EC 4.3.99.3); catalysed by 7-carboxy-7-deazaguanine synthase (queE, K10026). Genes: E. coli queE.
(7) 7-Carboxy-7-carbaguanine => 7-Cyano-7-carbaguanine. 2 ATP + Ammonia + 7-Carboxy-7-carbaguanine <=> 2 AMP + 2 Diphosphate + 7-Cyano-7-carbaguanine (R09978, EC 6.3.4.20); catalysed by 7-cyano-7-deazaguanine synthase (queC, K06920). Genes: E. coli queC.
(8) 7-Cyano-7-carbaguanine => 7-Aminomethyl-7-carbaguanine. 7-Aminomethyl-7-carbaguanine + 2 NADP+ <=> 7-Cyano-7-carbaguanine + 2 NADPH + 2 H+ (R07605, EC 1.7.1.13); catalysed by 7-cyano-7-deazaguanine reductase (queF, K06879), 7-cyano-7-deazaguanine reductase (queF, K09457). Genes: E. coli queF.

## Required orthologs, block by block
(1) GTP cyclohydrolase IA (GCH1, folE, K01495) or GTP cyclohydrolase IB (folE2, K09007) or GTP cyclohydrolase I (K22391)
(2) 6-pyruvoyltetrahydropterin/6-carboxytetrahydropterin synthase (queD, ptpS, K01737)
(3) 7-carboxy-7-deazaguanine synthase (queE, K10026)
(4) 7-cyano-7-deazaguanine synthase (queC, K06920)
(5) 7-cyano-7-deazaguanine reductase (queF, K06879) or 7-cyano-7-deazaguanine reductase (queF, K09457)

## Logical definition
(K01495,K09007,K22391) K01737 K10026 K06920 (K06879,K09457)

## Organisms with the complete set
- 4458 genomes: Bacteria 4395, Other 62, Archaea 1
- Including Escherichia coli K-12 MG1655, Bacillus subtilis subsp. subtilis 168

The module described above: PreQ1 biosynthesis, GTP => 7-Aminomethyl-7-deazaguanine
KEGG module M00988
Class: Pathway modules > Metabolism of cofactors and vitamins > Cofactor and vitamin metabolism

## Pathways
- Folate biosynthesis (map00790)
- Metabolic pathways (map01100)

## References
- McCarty RM et al. The deazapurine biosynthetic pathway revealed: in vitro enzymatic synthesis of PreQ(0) from guanosine 5'-triphosphate in four steps. Biochemistry 48:3847-52 (2009) doi:10.1021/bi900400e
- Hutinet G et al. Deazaguanine derivatives, examples of crosstalk between RNA and DNA modification pathways. RNA Biol 14:1175-1184 (2017) doi:10.1080/15476286.2016.1265200
